Variant: ATG4D mutation
KEGG variant 84971v1, Homo sapiens
Type: Loss of function
Gene: ATG4D  cysteine protease ATG4D isoform 1 precursor

Variations:
mutations; OmimVar: 611340

Networks:
Autophagy (nt06532)

Diseases:
Spermatogenic failure (H01282)

References:
Sha Y et al. Pathogenic variants of ATG4D in infertile men with non-obstructive azoospermia identified using whole-exome sequencing. Clin Genet 100:280-291 (2021) PMID:33988247
